Acot1 (MGI:MGI:1349396)
Organism: Mus musculus
Type: Gene Ontology causal activity model

Annotated activities:
- Acot1 has fatty acyl-CoA hydrolase activity [PMID 11694534]
- Acot1 acts causally upstream of or within acyl-CoA metabolic process [PMID 10567408]
- Acot1 acts causally upstream of or within long-chain fatty acid metabolic process [PMID 11694534]
Other statements:
- Acot1 (located in cytoplasm) [PMID 10567408]
- Acot1 (located in mitochondrion) [PMID 18614015]